# β1-adrenoceptor
Class: G protein-coupled receptor
Family: Adrenoceptors
Genes: human ADRB1; mouse Adrb1; rat Adrb1

Ligands:
- Endogenous: (-)-adrenaline (agonist; pKi 4.7-6.0; human; PMID 2849109, 9131260, 14730417, 20590599, 25324048, 24250787)
- Endogenous: (-)-noradrenaline (agonist; pKi 4.6-6.0; human; PMID 2849109, 9131260, 14730417, 20590599, 24250787)
- Approved drug: (-)-adrenaline (agonist; pEC50 6.7-7.6; human; PMID 20590599, 15716385, 24250787)
- Approved drug: (-)-adrenaline (agonist; pEC50 7.1; turkey; PMID 21152092)
- Approved drug: (-)-noradrenaline (agonist; pEC50 7.7; turkey; PMID 21152092)
- Approved drug: (-)-noradrenaline (agonist; pEC50 7.1-7.9; human; PMID 20590599, 15716385, 24250787)
- Approved drug: acebutolol (agonist, partial agonist; pEC50 6.8-7.1; human; PMID 12761341, 21865315, 41485077)
- Approved drug: acebutolol (agonist, partial agonist; pKi 6.6-6.7; human; PMID 15655528, 21865315, 41485077)
- Approved drug: alprenolol (agonist, partial agonist; pEC50 7.9-8.6; human; PMID 12761341, 41485077, 41289653)
- Approved drug: alprenolol (agonist, partial agonist; pKi 8.1-8.2; human; PMID 15655528, 9131260, 14730417, 41485077, 41289653, 21870877)
- Approved drug: carazolol (agonist, partial agonist; pKi 9.7-10.2; human; PMID 20590599, 26385885, 41485077)
- Approved drug: carazolol (agonist, partial agonist; pEC50 7.9-10.0; human; PMID 20590599, 26385885, 41485077)
- Approved drug: carvedilol (agonist, partial agonist; pKi 8.7-9.8; human; PMID 15655528, 10411574, 28400472, 25324048, 21865315, 24250787, 40887869, 41485077)
- Approved drug: carvedilol (agonist, partial agonist; pA2 9.3-9.9; human; PMID 15716385, 12761341, 24608857, 24250787)
- Approved drug: carvedilol (agonist, partial agonist; pEC50 7.6-9.2; human; PMID 12761341, 21865315, 41485077)
- Approved drug: dobutamine (agonist, partial agonist; pEC50 6.8-7.1; human; PMID 20590599, 15716385)
- Approved drug: dobutamine (agonist, partial agonist; pKi 5.2-5.5; human; PMID 20590599)
- Approved drug: fenoterol (agonist; pEC50 7.4-8.5; human; PMID 20590599, 25324048, 15716385, 40887869, 36495629)
- Approved drug: fenoterol (agonist; pKi 4.7-5.0; human; PMID 14730417, 20590599, 25324048, 40887869)
- Approved drug: formoterol (agonist; pEC50 8.3-9.4; human; PMID 20590599, 25324048, 15716385, 40887869)
- Approved drug: formoterol (agonist; pKi 5.8-6.5; human; PMID 14730417, 20590599, 20655218, 25324048, 40887869)
- Approved drug: indacaterol (agonist; pEC50 8.9-9.0; human; PMID 40887869)
- Approved drug: indacaterol (agonist; pKi 6.3-6.7; human; PMID 22932315, 16434564, 40887869)
- Approved drug: isoprenaline (agonist; pEC50 8.1; turkey; PMID 21152092)
- Approved drug: isoprenaline (agonist, full agonist, non-selective; pKi 5.7-7.0; human; PMID 8982677, 2849109, 9131260, 14730417, 20590599, 24250787, 18687809)
- Approved drug: isoprenaline (agonist, full agonist; pEC50 7.7-8.6; human; PMID 20590599, 15716385, 12761341, 18687809)
- Approved drug: labetalol (agonist, partial agonist; pKi 8.0; human; PMID 15655528, 14645666, 21865315, 41485077)
- Approved drug: labetalol (agonist, partial agonist; pEC50 6.4-8.2; human; PMID 12761341, 21865315, 41485077)
- Approved drug: mirabegron (agonist; pEC50 4.9-6.2; human; PMID 17293563, 32813332, 37656760)
- Approved drug: olodaterol (agonist; pKi 6.4; human; PMID 40887869)
- Approved drug: olodaterol (agonist; pEC50 8.2-8.6; human; PMID 40887869)
- Approved drug: oxprenolol (agonist, partial agonist; pKi 8.0-8.3; human; PMID 9131260, 20590599, 41485077, 41289653)
- Approved drug: oxprenolol (agonist, partial agonist; pEC50 8.4-8.5; human; PMID 20590599, 41485077, 41289653)
- Approved drug: pindolol (agonist, partial agonist; pEC50 8.5-9.1; human; PMID 20590599, 24608857, 24250787, 41485077, 41289653, 12761431)
- Approved drug: pindolol (agonist, partial agonist, non-selective; pKi 8.5-9.3; human; PMID 15060759, 9131260, 14730417, 14645666, 20590599, 17804228, 24250787, 41485077, 41289653, 21870877)
- Approved drug: salbutamol (agonist, partial agonist; pEC50 6.2-7.3; human; PMID 20590599, 25324048, 15716385, 40887869, 31624135)
- Approved drug: salbutamol (agonist, partial agonist; pKi 4.6-5.6; human; PMID 14730417, 20590599, 25324048, 40887869, 31624135)
- Approved drug: salmeterol (agonist; pKi 5.4-5.8; human; PMID 14730417, 20590599, 25324048, 40887869, 31624135)
- Approved drug: salmeterol (agonist; pEC50 6.8-7.8; human; PMID 20590599, 25324048, 40887869, 31624135)
- Approved drug: terbutaline (agonist, partial agonist; pKi 3.7-4.5; human; PMID 14730417, 20590599, 24250787, 40887869)
- Approved drug: terbutaline (agonist, partial agonist; pEC50 5.8-6.6; human; PMID 20590599, 15716385, 40887869)
- Approved drug: vibegron (agonist; pEC50 5.0; human; PMID 37656760)
- Approved drug: vilanterol (agonist; pEC50 7.9; human; PMID 40887869)
- Approved drug: vilanterol (agonist; pKi 5.6; human; PMID 40887869)
- Approved drug: acebutolol (antagonist, partial agonist, selective; pKi 6.4-6.7; human; PMID 15655528, 21865315, 41485077)
- Approved drug: alprenolol (antagonist, partial agonist; pKi 7.8-8.2; human; PMID 15655528, 9131260, 14730417, 41485077, 41289653, 21870877)
- Approved drug: atenolol (antagonist; pA2 6.8; rat; PMID 31837330)
- Approved drug: atenolol (antagonist, selective; pKi 5.8-7.6; human; PMID 15060759, 10079020, 15655528, 10372227, 41485077)
- Approved drug: atenolol (antagonist; pA2 6.6-6.9; human; PMID 15716385)
- Approved drug: betaxolol (antagonist; pKi 8.3; rat; PMID 32832874)
- Approved drug: betaxolol (antagonist, selective; pKi 7.5-9.1; human; PMID 10079020, 15655528, 11572462, 10372227, 41485077, 32832874, 36351797)
- Approved drug: betaxolol (antagonist; pA2 8.3-8.9; human; PMID 15716385)
- Approved drug: bisoprolol (antagonist; pKi 8.2; rat; PMID 28400472)
- Approved drug: bisoprolol (antagonist, selective; pKi 7.6-8.1; human; PMID 15655528, 28400472, 21865315, 24250787, 10372227, 35762357, 41485077, 36351797)
- Approved drug: bisoprolol (antagonist; pA2 8.0-8.8; human; PMID 28400472, 15716385, 24608857, 24250787)
- Approved drug: bunolol (antagonist, non-selective; pKi 8.3-8.4; human; PMID 41485077, 41289653)
- Approved drug: bunolol (antagonist; pA2 8.9; human; PMID 41289653)
- Approved drug: bupranolol (antagonist; pA2 8.5-9.2; human; PMID 15716385)
- Approved drug: bupranolol (antagonist; pA2 9.0; rat; PMID 31837330)
- Approved drug: bupranolol (antagonist, non-selective; pKi 7.3-9.4; human; PMID 10079020, 15655528, 10411574, 41485077)
- Approved drug: carazolol (antagonist, partial agonist; pKd 9.7-10.2; human; PMID 20590599, 26385885, 41485077)
- Approved drug: carteolol (antagonist, partial agonist; pA2 9.1; human; PMID 41289653)
- Approved drug: carteolol (antagonist, partial agonist; pKi 8.6-8.7; human; PMID 41485077, 41289653)
- Approved drug: carvedilol (antagonist, partial agonist; pKi 9.4; rat; PMID 28400472)
- Approved drug: carvedilol (antagonist, partial agonist, non-selective; pKi 8.7-9.8; human; PMID 15655528, 10411574, 28400472, 21865315, 24250787, 10372227, 40887869, 41485077)
- Approved drug: carvedilol (antagonist, partial agonist; pA2 9.3-9.9; human; PMID 12761341, 24608857, 24250787)
- Approved drug: esmolol (antagonist; pKi 6.7; rat; PMID 32832874)
- Approved drug: esmolol (antagonist; pKi 6.6-6.7; human; PMID 27451411, 32832874, 36351797)
- Approved drug: labetalol (antagonist, partial agonist, non-selective; pKi 7.6-8.2; human; PMID 15655528, 14645666, 21865315, 41485077)
- Approved drug: landiolol (antagonist; pKi 7.0; human; PMID 27451411, 41485077)
- Approved drug: metoprolol (antagonist; pA2 7.4-8.0; human; PMID 15716385)
- Approved drug: metoprolol (antagonist; pKi 7.0-7.9; human; PMID 10079020, 15655528, 10411574, 24250787, 10372227, 41485077)
- Approved drug: nadolol (antagonist, non-selective; pKi 6.9-7.5; human; PMID 10411574, 41485077)
- Approved drug: nadolol (antagonist; pA2 7.3-7.9; human; PMID 15716385)
- Approved drug: nebivolol (antagonist, selective; pKi 8.0-9.4; human; PMID 20590599, 21865315, 41485077, 36351797, 25250787)
- Approved drug: oxprenolol (antagonist, partial agonist; pKi 8.0-8.1; human; PMID 9131260, 20590599, 41485077, 41289653)
- Approved drug: pindolol (antagonist, partial agonist; pKi 8.6-9.7; human; PMID 15060759, 9131260, 14730417, 14645666, 20590599, 17804228, 24250787, 41485077, 41289653, 21870877)
- Approved drug: practolol (antagonist; pKi 6.1-6.8; human; PMID 10079020, 15655528, 41485077)
- Approved drug: propafenone (antagonist, non-selective; pKi 6.7; human; PMID 6141285)
- Approved drug: propafenone (antagonist; pKi 7.5; rat; PMID 6141285)
- Approved drug: sotalol (antagonist, non-selective; pKi 5.8-6.1; human; PMID 15655528, 41485077)
- Approved drug: sotalol (antagonist; pA2 5.7-6.3; human; PMID 15716385)
- Approved drug: timolol (antagonist; pKi 8.3-9.0; human; PMID 15060759, 15655528, 14645666, 41485077, 32832874)
- Approved drug: timolol (antagonist; pA2 8.5-9.0; human; PMID 15716385)
- BI-167107 (agonist, partial agonist; pEC50 9.0; human; PMID 19875286)
- BRL37344 (agonist, partial agonist; pEC50 6.5-6.8; human; PMID 20590599, 15716385)
- BRL37344 (agonist, partial agonist; pKi 4.4-5.8; human; PMID 9131260, 14730417, 20590599)
- CGP12177 (agonist, partial agonist; pEC50 7.4-9.1; human; PMID 15716385, 12761341, 24608857, 24250787, 41485077, 18687809, 41289653, 31624135)
- CGP12177 (agonist, partial agonist; pKi 8.3-9.4; human; PMID 15060759, 10079020, 15655528, 9131260, 14730417, 20590599, 27588207, 24250787, 40887869, 41485077, 41289653, 32832874)
- ICI89406 (agonist, partial agonist; pEC50 9.1-9.3; human; PMID 23614528, 41485077)
- ICI89406 (agonist, partial agonist; pKi 8.5-8.9; human; PMID 23614528, 41485077, 36351797)
- L748337 (agonist, partial agonist; pEC50 6.2-6.4; human; PMID 20590599, 36495629)
- L748337 (agonist, partial agonist; pKi 5.4-6.5; human; PMID 10411574, 20590599, 36495629)
- L755507 (agonist, partial agonist; pKi 6.2; human; PMID 20590599)
- L755507 (agonist, partial agonist; pEC50 7.6; human; PMID 20590599)
- Ro 363 (agonist, selective; pKi 7.8-8.0; human; PMID 9117106, 11907156)
- Ro 363 (agonist, selective; pEC50 8.0-8.2; human; PMID 9117106)
- SR59230A (agonist, partial agonist; pEC50 7.3-8.2; human; PMID 20590599, 15716385, 41485077, 36495629)
- SR59230A (agonist, partial agonist; pKi 7.5; human; PMID 15655528, 10411574, 20590599, 41485077)
- [125I]ICYP (agonist, partial agonist; pKd 10.4-10.8; human; PMID 8982677, 10079020, 10531390, 15037517, 2823947, 8383268)
- [3H](-)CGP12177 (agonist, partial agonist; pKd 9.2-9.5; human; PMID 15655528, 28400472, 25324048, 24250787, 41485077, 18687809)
- bevantolol (agonist, partial agonist; pKi 7.9; human; PMID 41485077)
- bevantolol (agonist, partial agonist; pEC50 7.8; human; PMID 41485077)
- bucindolol (agonist, partial agonist; pKi 9.1-9.6; human; PMID 20590599, 21865315, 24250787, 41485077, 41289653)
- bucindolol (agonist, partial agonist; pEC50 9.1-9.5; human; PMID 20590599, 21865315, 24250787, 41485077, 41289653)
- clenbuterol (agonist; pEC50 7.3-7.8; human; PMID 20590599, 15716385)
- cyanopindolol (agonist, partial agonist; pKi 10.1-10.4; human; PMID 20590599, 26385885, 41485077)
- cyanopindolol (agonist, partial agonist; pEC50 8.8-10.3; human; PMID 20590599, 26385885, 41485077)
- denopamine (agonist, partial agonist, selective; pKi 5.8-6.1; human; PMID 10531390, 7902433, 20590599, 31624135)
- denopamine (agonist, partial agonist; pEC50 7.7-8.1; human; PMID 20590599, 31624135)
- prenalterol (agonist, partial agonist; pKi 6.6; human; PMID 10531390, 2564629)
- ractopamine (agonist; pKi 7.0; human; PMID 20590599)
- ractopamine (agonist; pEC50 7.8-8.7; human; PMID 20590599, 35732075)
- solabegron (agonist; pEC50 5.4-6.2; human; PMID 16640337, 37656760)
- solabegron (agonist; pKi 6.4; human; PMID 16640337)
- solabegron (agonist; pEC50 5.4; human; PMID 16640337)
- xamoterol (agonist, partial agonist; pEC50 8.0-8.6; human; PMID 23614528, 15716385, 21865315, 41485077)
- xamoterol (agonist, partial agonist, selective; pKi 7.0-7.8; human; PMID 10531390, 15655528, 23614528, 21865315, 24250787, 41485077, 36351797)
- zinterol (agonist; pEC50 7.2-8.5; human; PMID 20590599, 15716385)
- zinterol (agonist; pKi 6.0; human; PMID 20590599)
- 7-methylcyanopindolol (antagonist; pKd 10.4; human; PMID 26385885)
- CGP12177 (antagonist, partial agonist; pA2 9.1-10.0; human; PMID 12761341, 24608857, 24250787, 18687809, 41289653)
- CGP12177 (antagonist, partial agonist; pKi 9.3-9.4; human; PMID 15060759, 10079020, 15655528, 9131260, 14730417, 20590599, 27588207, 24250787, 40887869, 41485077, 41289653, 32832874)
- CGP20712A (antagonist; pKi 6.9-7.5; turkey; PMID 21152092, 29102678)
- CGP20712A (antagonist; pKi 9.1; rat; PMID 28400472)
- CGP20712A (antagonist; pA2 8.7-9.6; human; PMID 23614528, 15716385, 12761341, 18687809, 41289653, 36495629)
- CGP20712A (antagonist, selective; pKi 8.1-9.6; human; PMID 10079020, 15655528, 10411574, 28400472, 23614528, 12761341, 24608857, 21865315, 2823947, 24250787, 40887869, 41485077, 18687809, 41289653)
- ICI118551 (antagonist; pA2 6.6-7.3; human; PMID 15716385, 24608857, 41289653, 36495629)
- ICI118551 (antagonist; pKd 7.2; turkey; PMID 21152092, 26385885)
- ICI118551 (antagonist; pKi 6.5-7.2; human; PMID 15655528, 9131260, 26385885, 28400472, 21865315, 24250787, 40887869, 41485077, 41289653, 36495629)
- ICI118551 (antagonist; pKi 6.9; rat; PMID 28400472)
- ICI89406 (antagonist, partial agonist, selective; pKi 8.8-9.5; human; PMID 23614528, 41485077, 36351797)
- L748337 (antagonist, partial agonist; pKi 5.4-6.5; human; PMID 10411574, 20590599)
- L748337 (antagonist, partial agonist; pA2 6.5; human; PMID 36495629)
- LK 204-545 (antagonist, partial agonist; pKi 8.2-8.5; human; PMID 10079020, 28400472)
- NDD-713 (antagonist, selective; pKi 7.8-8.5; human; PMID 28400472)
- NDD-713 (antagonist; pKd 8.1; rat; PMID 28400472)
- NDD-825 (antagonist; pKd 8.4; rat; PMID 28400472)
- NDD-825 (antagonist, selective; pKi 8.2-9.0; human; PMID 28400472, 41485077)
- NIHP (antagonist; pKi 7.1; human; PMID 10079020)
- NIP (antagonist; pKi 8.4; human; PMID 10079020)
- SR59230A (antagonist, partial agonist; pKi 7.4-8.4; human; PMID 15655528, 10411574, 20590599, 41485077, 36495629)
- [125I]ICYP (antagonist, partial agonist; pKd 10.4-11.3; human; It is necessary to use an excess of a β2-AR-selective ligand such as ICI 118551 in combination with this radioligand in order to allow visualisation of β1-AR binding in native tissue.; PMID 8982677, 10079020, 10531390, 15037517)
- [3H]CGP12177 (antagonist, partial agonist; pKd 9.6; rat; PMID 28400472)
- [3H]CGP12177 (antagonist, partial agonist; pKd 9.2-9.5; human; PMID 15655528, 28400472, 25324048, 24250787, 41485077, 18687809)
- [3H]CGP12177 (antagonist, partial agonist; pKd 8.8-9.5; turkey; PMID 21228877, 21152092, 29102678)
- bevantolol (antagonist, partial agonist; pKi 8.0; human; PMID 41485077)
- bucindolol (antagonist, partial agonist; pKi 9.2-9.6; human; PMID 20590599, 21865315, 24250787, 41485077, 41289653)
- cyanopindolol (antagonist, partial agonist; pKi 10.1-10.5; human; PMID 20590599, 26385885, 41485077)
- prenalterol (antagonist, partial agonist; pKi 6.6; human; PMID 10531390, 2564629)
- propranolol (antagonist; pA2 7.5-8.6; human; PMID 15716385, 12761341, 18687809)
- propranolol (antagonist; pKi 8.0-8.5; turkey; PMID 18594507, 21152092)
- propranolol (antagonist; pKi 7.9-8.7; human; PMID 15060759, 10079020, 15655528, 27588207, 23614528, 21865315, 24250787, 10372227, 40887869, 41485077, 18687809, 21870877)
- xamoterol (antagonist, partial agonist; pKi 7.0-7.3; human; PMID 10531390, 15655528, 23614528, 21865315, 24250787, 41485077, 36351797)
- xamoterol (antagonist, partial agonist; pA2 7.1-7.2; human; PMID 23614528)

Rank order of potency: (-)-noradrenaline > (-)-adrenaline (Human)